Equation: 17-(4-hydroxyphenyl)heptadecanoyl-[(phenol)carboxyphthiodiolenone synthase] + 2 (S)-methylmalonyl-CoA + 3 malonyl-CoA + 5 NADPH + 10 H(+) = C35-(phenol)carboxyphthiodiolenone-[(phenol)carboxyphthiodiolenone synthase] + 5 CO2 + 5 NADP(+) + 5 CoA + 2 H2O
Left side:
- 17-(4-hydroxyphenyl)heptadecanoyl-[(phenol)carboxyphthiodiolenone synthase]: GENERIC:14272; reactive part O-(S-17-(4-hydroxyphenyl)-heptadecanoylpantetheine-4'-phosphoryl)serine residue (CHEBI:133300)
- 2 x (S)-methylmalonyl-CoA [(S)-methylmalonyl-CoA(5−)]: CHEBI:57327; formula C25H35N7O19P3S, charge -5; SMILES C[C@@H](C(=O)[O-])C(=O)SCCNC(=O)CCNC(=O)[C@H](O)C(C)(C)COP(=O)([O-])OP(=O)([O-])OC[C@H]1O[C@@H](n2cnc3c(N)ncnc32)[C@H](O)[C@@H]1OP(=O)([O-])[O-]
- 3 x malonyl-CoA [malonyl-CoA(5−)]: CHEBI:57384; formula C24H33N7O19P3S, charge -5; SMILES CC(C)(COP(=O)([O-])OP(=O)([O-])OC[C@H]1O[C@@H](n2cnc3c(N)ncnc32)[C@H](O)[C@@H]1OP(=O)([O-])[O-])[C@@H](O)C(=O)NCCC(=O)NCCSC(=O)CC(=O)[O-]
- 5 x NADPH [NADPH(4−)]: CHEBI:57783; formula C21H26N7O17P3, charge -4; SMILES NC(=O)C1=CN([C@@H]2O[C@H](COP(=O)([O-])OP(=O)([O-])OC[C@H]3O[C@@H](n4cnc5c(N)ncnc54)[C@H](OP(=O)([O-])[O-])[C@@H]3O)[C@@H](O)[C@H]2O)C=CC1
- 10 x H(+) [hydron]: CHEBI:15378; formula H, charge 1; SMILES [H+]
Right side:
- C35-(phenol)carboxyphthiodiolenone-[(phenol)carboxyphthiodiolenone synthase]: GENERIC:14989; reactive part O-(S-C35-(phenol)carboxyphthiodiolenoneylpantetheine-4'-phosphoryl)-L-serine residue (CHEBI:142259)
- 5 x CO2 [carbon dioxide]: CHEBI:16526; formula CO2, charge 0; SMILES O=C=O
- 5 x NADP(+) [NADP(3−)]: CHEBI:58349; formula C21H25N7O17P3, charge -3; SMILES NC(=O)c1ccc[n+]([C@@H]2O[C@H](COP(=O)([O-])OP(=O)([O-])OC[C@H]3O[C@@H](n4cnc5c(N)ncnc54)[C@H](OP(=O)([O-])[O-])[C@@H]3O)[C@@H](O)[C@H]2O)c1
- 5 x CoA [coenzyme A(4−)]: CHEBI:57287; formula C21H32N7O16P3S, charge -4; SMILES CC(C)(COP(=O)([O-])OP(=O)([O-])OC[C@H]1O[C@@H](n2cnc3c(N)ncnc32)[C@H](O)[C@@H]1OP(=O)([O-])[O-])[C@@H](O)C(=O)NCCC(=O)NCCS
- 2 x H2O [water]: CHEBI:15377; formula H2O, charge 0; SMILES O
Reaction SMILES (left to right): *N[C@@H](COP(=O)([O-])OCC(C)(C)[C@@H](O)C(=O)NCCC(=O)NCCSC(=O)CCCCCCCCCCCCCCCCC1=CC=C(O)C=C1)C(*)=O.C[C@@H](C(=O)[O-])C(=O)SCCNC(=O)CCNC(=O)[C@H](O)C(C)(C)COP(=O)([O-])OP(=O)([O-])OC[C@H]1O[C@@H](N2C=NC3=C2N=CN=C3N)[C@H](O)[C@@H]1OP(=O)([O-])[O-].C[C@@H](C(=O)[O-])C(=O)SCCNC(=O)CCNC(=O)[C@H](O)C(C)(C)COP(=O)([O-])OP(=O)([O-])OC[C@H]1O[C@@H](N2C=NC3=C2N=CN=C3N)[C@H](O)[C@@H]1OP(=O)([O-])[O-].CC(C)(COP(=O)([O-])OP(=O)([O-])OC[C@H]1O[C@@H](N2C=NC3=C2N=CN=C3N)[C@H](O)[C@@H]1OP(=O)([O-])[O-])[C@@H](O)C(=O)NCCC(=O)NCCSC(=O)CC(=O)[O-].CC(C)(COP(=O)([O-])OP(=O)([O-])OC[C@H]1O[C@@H](N2C=NC3=C2N=CN=C3N)[C@H](O)[C@@H]1OP(=O)([O-])[O-])[C@@H](O)C(=O)NCCC(=O)NCCSC(=O)CC(=O)[O-].CC(C)(COP(=O)([O-])OP(=O)([O-])OC[C@H]1O[C@@H](N2C=NC3=C2N=CN=C3N)[C@H](O)[C@@H]1OP(=O)([O-])[O-])[C@@H](O)C(=O)NCCC(=O)NCCSC(=O)CC(=O)[O-].NC(=O)C1=CN([C@@H]2O[C@H](COP(=O)([O-])OP(=O)([O-])OC[C@H]3O[C@@H](N4C=NC5=C4N=CN=C5N)[C@H](OP(=O)([O-])[O-])[C@@H]3O)[C@@H](O)[C@H]2O)C=CC1.NC(=O)C1=CN([C@@H]2O[C@H](COP(=O)([O-])OP(=O)([O-])OC[C@H]3O[C@@H](N4C=NC5=C4N=CN=C5N)[C@H](OP(=O)([O-])[O-])[C@@H]3O)[C@@H](O)[C@H]2O)C=CC1.NC(=O)C1=CN([C@@H]2O[C@H](COP(=O)([O-])OP(=O)([O-])OC[C@H]3O[C@@H](N4C=NC5=C4N=CN=C5N)[C@H](OP(=O)([O-])[O-])[C@@H]3O)[C@@H](O)[C@H]2O)C=CC1.NC(=O)C1=CN([C@@H]2O[C@H](COP(=O)([O-])OP(=O)([O-])OC[C@H]3O[C@@H](N4C=NC5=C4N=CN=C5N)[C@H](OP(=O)([O-])[O-])[C@@H]3O)[C@@H](O)[C@H]2O)C=CC1.NC(=O)C1=CN([C@@H]2O[C@H](COP(=O)([O-])OP(=O)([O-])OC[C@H]3O[C@@H](N4C=NC5=C4N=CN=C5N)[C@H](OP(=O)([O-])[O-])[C@@H]3O)[C@@H](O)[C@H]2O)C=CC1.[H+].[H+].[H+].[H+].[H+].[H+].[H+].[H+].[H+].[H+]>>*N[C@@H](COP(=O)([O-])OCC(C)(C)[C@@H](O)C(=O)NCCC(=O)NCCSC(=O)C(C)C(=O)/C(C)=C/CCC[C@@H](O)C[C@H](O)CCCCCCCCCCCCCCCCC1=CC=C(O)C=C1)C(*)=O.O=C=O.O=C=O.O=C=O.O=C=O.O=C=O.NC(=O)C1=CC=C[N+]([C@@H]2O[C@H](COP(=O)([O-])OP(=O)([O-])OC[C@H]3O[C@@H](N4C=NC5=C4N=CN=C5N)[C@H](OP(=O)([O-])[O-])[C@@H]3O)[C@@H](O)[C@H]2O)=C1.NC(=O)C1=CC=C[N+]([C@@H]2O[C@H](COP(=O)([O-])OP(=O)([O-])OC[C@H]3O[C@@H](N4C=NC5=C4N=CN=C5N)[C@H](OP(=O)([O-])[O-])[C@@H]3O)[C@@H](O)[C@H]2O)=C1.NC(=O)C1=CC=C[N+]([C@@H]2O[C@H](COP(=O)([O-])OP(=O)([O-])OC[C@H]3O[C@@H](N4C=NC5=C4N=CN=C5N)[C@H](OP(=O)([O-])[O-])[C@@H]3O)[C@@H](O)[C@H]2O)=C1.NC(=O)C1=CC=C[N+]([C@@H]2O[C@H](COP(=O)([O-])OP(=O)([O-])OC[C@H]3O[C@@H](N4C=NC5=C4N=CN=C5N)[C@H](OP(=O)([O-])[O-])[C@@H]3O)[C@@H](O)[C@H]2O)=C1.NC(=O)C1=CC=C[N+]([C@@H]2O[C@H](COP(=O)([O-])OP(=O)([O-])OC[C@H]3O[C@@H](N4C=NC5=C4N=CN=C5N)[C@H](OP(=O)([O-])[O-])[C@@H]3O)[C@@H](O)[C@H]2O)=C1.CC(C)(COP(=O)([O-])OP(=O)([O-])OC[C@H]1O[C@@H](N2C=NC3=C2N=CN=C3N)[C@H](O)[C@@H]1OP(=O)([O-])[O-])[C@@H](O)C(=O)NCCC(=O)NCCS.CC(C)(COP(=O)([O-])OP(=O)([O-])OC[C@H]1O[C@@H](N2C=NC3=C2N=CN=C3N)[C@H](O)[C@@H]1OP(=O)([O-])[O-])[C@@H](O)C(=O)NCCC(=O)NCCS.CC(C)(COP(=O)([O-])OP(=O)([O-])OC[C@H]1O[C@@H](N2C=NC3=C2N=CN=C3N)[C@H](O)[C@@H]1OP(=O)([O-])[O-])[C@@H](O)C(=O)NCCC(=O)NCCS.CC(C)(COP(=O)([O-])OP(=O)([O-])OC[C@H]1O[C@@H](N2C=NC3=C2N=CN=C3N)[C@H](O)[C@@H]1OP(=O)([O-])[O-])[C@@H](O)C(=O)NCCC(=O)NCCS.CC(C)(COP(=O)([O-])OP(=O)([O-])OC[C@H]1O[C@@H](N2C=NC3=C2N=CN=C3N)[C@H](O)[C@@H]1OP(=O)([O-])[O-])[C@@H](O)C(=O)NCCC(=O)NCCS.[H]O[H].[H]O[H]
Status: approved, chemically balanced.

Enzymes curated in Swiss-Prot (14 proteins, 3 organisms):
- Mycobacterium tuberculosis (strain ATCC 25618 / H37Rv): ppsC (P96202; experimental; PMID:15749014, PMID:20553505); ppsE (P9WQE1; experimental; PMID:15749014, PMID:20553505); ppsD (P9WQE3; experimental; PMID:15749014, PMID:20553505); ppsB (P9WQE5; experimental; PMID:15749014, PMID:20553505); ppsA (P9WQE7; experimental; PMID:15749014, PMID:20553505)
- Mycobacterium bovis (strain ATCC BAA-935 / AF2122/97): ppsE (Q7TXL6; by similarity); ppsD (Q7TXL7; by similarity); ppsC (Q7TXL8; by similarity); ppsB (Q7TXL9; by similarity); ppsA (Q7TXM0; by similarity)
- Mycobacterium tuberculosis (strain CDC 1551 / Oshkosh): ppsE (P9WQE0; by similarity); ppsD (P9WQE2; by similarity); ppsB (P9WQE4; by similarity); ppsA (P9WQE6; by similarity)

Literature: PMID:15668773, PMID:15749014

Enzyme classification: EC 2.3.1.292, (phenol)carboxyphthiodiolenone synthase
Cross-references: MetaCyc RXN-17215
Rhea entry RHEA:57756.
